MNXR122377: RXN-8558.c

Reaction: diphosphate (MNXM11) + longicyclene (MNXM19104) = (2E,6E)-farnesyl diphosphate (MNXM1363833)
Mass and charge balanced.
Compounds:
- diphosphate (MNXM11; chebi:33019), HO7P2, charge -3, SMILES [H]OP(=O)([O-])OP(=O)([O-])[O-]
- longicyclene (MNXM19104; metacycM:CPD-8751), C15H24, charge 0, SMILES CC1(C)CCCC2(C)C3CC4C(C31)C42C
- (2E,6E)-farnesyl diphosphate (MNXM1363833; chebi:175763), C15H25O7P2, charge -3, SMILES CC(C)=CCC/C(C)=C/CC/C(C)=C/COP(=O)([O-])OP(=O)([O-])[O-]
EC numbers: 4.2.3; 4.2.3.-

The same reaction in each source database:
- MetaCyc RXN-8558: (2E,6E)-farnesyl diphosphate => longicyclene + diphosphate
- ModelSEED rxn25004 (RXN-8558.c): Farnesyldiphosphate = PPi + H+ + longicyclene
